# CBFA2T3-PDE7A-PRKAR2A complex

Organism: Homo sapiens
Source: CORUM
Cell line: Jurkat cells, HuT 78 cells
Purification: coimmunoprecipitation; gst pull down; western blot
Reference: PMID 15470020

The cAMP protein kinase A (PKA) pathway in T cells conveys an inhibitory signal to suppress inflammation. A-kinase anchoring proteins (AKAPs) bind and target PKA to various subcellular locations. AKAPs also bind other signaling molecules such as cyclic nucleotide phosphodiesterases (PDEs) that hydrolyze cAMP in the cell. PDEs are involved in all aspects of cellular regulation, e.g. PDE4 and PDE7 have important roles in T cell activation. Selective PDE inhibitors have been used clinically to combat cancer, depression, inflammatory conditions, asthma, and sexual dysfunction (PMID: 15470020).

Subunits (3):
- CBFA2T3 (CBFA2/RUNX1 partner transcriptional co-repressor 3): Protein CBFA2T3
- PDE7A (phosphodiesterase 7A): High affinity 3',5'-cyclic-AMP phosphodiesterase 7A
- PRKAR2A (protein kinase cAMP-dependent type II regulatory subunit alpha): cAMP-dependent protein kinase type II-alpha regulatory subunit

Synonyms: MTG-PDE7A-PKA complex
Functions: 3',5'-cyclic-AMP phosphodiesterase activity; cAMP-dependent protein kinase activity; protein targeting; protein kinase A signaling; regulation of inflammatory response; regulation of cellular process; protein kinase A binding
Drugs: Dipyridamole has a non-selective inhibitory effect on PDE7 activity (PMID: 36268188).
